MNXR149135: acylneuraminyl hydrolase

Reaction: N-acetylneuraminate + a ganglioside GT1b (d18:1(4E)) = a ganglioside GQ1b (d18:1(4E)) + H2O
Not balanced or not checked.
Compounds:
- N-acetylneuraminate (MNXM1106046; chebi:35418), C11H18NO9, charge -1, SMILES CC(=O)N[C@H]1[C@H]([C@H](O)[C@H](O)CO)OC(O)(C(=O)[O-])C[C@@H]1O
- a ganglioside GT1b (d18:1(4E)) (MNXM732820; chebi:78452), C78H127N5O47*, charge -3, SMILES [*]C(=O)N[C@@H](CO[C@@H]1O[C@H](CO)[C@@H](O[C@@H]2O[C@H](CO)[C@H](O[C@@H]3O[C@H](CO)[C@H](O)[C@H](O[C@@H]4O[C@H](CO)[C@H](O)[C@H](O[C@]5(C(=O)[O-])C[C@H](O)[C@@H](NC(C)=O)[C@H]([C@H](O)[C@H](O)CO)O5)[C@H]4O)[C@H]3NC(C)=O)[C@H](O[C@]3(C(=O)[O-])C[C@H](O)[C@@H](NC(C)=O)[C@H]([C@H](O)[C@@H](CO)O[C@]4(C(=O)[O-])C[C@H](O)[C@@H](NC(C)=O)[C@H]([C@H](O)[C@H](O)CO)O4)O3)[C@H]2O)[C@H](O)[C@H]1O)[C@H](O)/C=C/CCCCCCCCCCCCC
- a ganglioside GQ1b (d18:1(4E)) (MNXM3909; chebi:78455), C89H143N6O55*, charge -4, SMILES [*]C(=O)N[C@@H](CO[C@@H]1O[C@H](CO)[C@@H](O[C@@H]2O[C@H](CO)[C@H](O[C@@H]3O[C@H](CO)[C@H](O)[C@H](O[C@@H]4O[C@H](CO)[C@H](O)[C@H](O[C@]5(C(=O)[O-])C[C@H](O)[C@@H](NC(C)=O)[C@H]([C@H](O)[C@@H](CO)O[C@]6(C(=O)[O-])C[C@H](O)[C@@H](NC(C)=O)[C@H]([C@H](O)[C@H](O)CO)O6)O5)[C@H]4O)[C@H]3NC(C)=O)[C@H](O[C@]3(C(=O)[O-])C[C@H](O)[C@@H](NC(C)=O)[C@H]([C@H](O)[C@@H](CO)O[C@]4(C(=O)[O-])C[C@H](O)[C@@H](NC(C)=O)[C@H]([C@H](O)[C@H](O)CO)O4)O3)[C@H]2O)[C@H](O)[C@H]1O)[C@H](O)/C=C/CCCCCCCCCCCCC
- H2O (WATER; mnx:WATER), H2O, charge 0, SMILES [H]O[H]
EC numbers: 3.2.1.18 (exo-alpha-sialidase)

The same reaction in each source database:
- KEGG R05115 (acylneuraminyl hydrolase): GT1b + N-Acetylneuraminate <=> GQ1 + H2O
- Rhea 48156: a ganglioside GQ1b (d18:1(4E)) + H2O = a ganglioside GT1b (d18:1(4E)) + N-acetylneuraminate
- ModelSEED rxn03465 (Acylneuraminyl hydrolase; R05115): Neu5Ac + GT1b = H2O + GQ1
